# (E)-hexadec-2-enoyl-CoA(4-)
Type: small molecule
Organism: Homo sapiens
Identifier: CHEBI:61526

Targets:
- (E)-hexadec-2-enoyl-CoA(4-) (small molecule) up-regulates the quantity of (S)-3-hydroxypalmitoyl-CoA (small molecule) as its precursor. PMID 30850536